Pathway figure: CD44 Is the Signaling Component of the Macrophage Migration Inhibitory Factor-CD74 Receptor Complex
Paper: CD44 Is the Signaling Component of the Macrophage Migration Inhibitory Factor-CD74 Receptor Complex. Xuerong Shi, et al. Immunity. ;25(4):595-606. PMC3707630, F7
Text mining of the figure suggests these Homo sapiens genes: MIF, CD44, CD74, SRC, RHO, CCND1

Caption: Model of MIF Signal Transduction Involving MIF Binding to CD74 and Activation of the CD44 CoreceptorThe pathway leading from the CD44 intracytoplasmic domain through c-Src and toward the activation of guanine nucleotide exchange factors (GEFs) has been described (; ). The pathway downstream of Ras has been described (; ), and recently reported a role for the Ras effector, RhoGTPase, acting via myosin light chain kinase (MLCK) and focal adhesion kinase (FAK), in the induction of sustained phase, MIF-mediated ERK activation.
